Pathway: 4-hydroxyphenylacetate degradation
Organism: Salmonella agona (strain SL483)

Class: Aromatic compound metabolism

Sub-pathway: pyruvate and succinate semialdehyde from 4-hydroxyphenylacetate
Step 7 of 7: 4-hydroxy-2-oxo-heptane-1,7-dioate aldolase, gene hpcH (SeAg_B1065), UniProt B5F1Y9, EC 4.1.2.52
  4-hydroxy-2-oxoheptanedioate = succinate semialdehyde + pyruvate [RHEA:25788]
  Cofactors: a divalent metal cation
  Function: Catalyzes the reversible retro-aldol cleavage of 4-hydroxy-2-ketoheptane-1,7-dioate (HKHD) to pyruvate and succinic semialdehyde.
  Evidence for the pathway: by sequence model
